Synthetic metabolic pathways for de novo biosynthesis of resveratrol from CO2 and tyrosine in engineered C
Carbon dioxide valorization into resveratrol via lithoautotrophic fermentation using engineered Cupriavidus necator H16. Yongjae Jang, et al. Microb Cell Fact. 2024;23(NA). PMC11055273, F1

Synthetic metabolic pathways for de novo biosynthesis of resveratrol from CO2 and tyrosine in engineered C. necator H16. An artificial phenylpropanoid biosynthetic pathway engineered for resveratrol biosynthesis are shown in the colored box. The abbreviations are as follows: TAL, tyrosine ammonia lyase; 4CL, 4-coumarate-CoA ligase; STS, stilbene synthase; ACC, acetyl-CoA carboxylase; 3-PGA, 3-phosphoglycerate; G3P, glyceraldehyde-3-phosphate; RuBP, ribulose biphosphate. The dashed lines indicates omitted reaction steps

Text mining of the figure suggests these Homo sapiens genes: TALDO1, LRSAM1, ATP8A2, WDTC1, STS, PHB1, ACACA, BMS1, ACACB, DECR1
